Complex: Histone H2B ubiquitin ligase complex
Organism: Schizosaccharomyces pombe 972h-
Complex Portal accession: CPX-10330
Also called: HULC complex

Ubiquitin ligase required for ubiquitination of histone H2B (P04913) Lys-119/123, a specific tag for epigenetic transcriptional activation and also a prerequisite for H3K4me and H3K79me formation. H2BK119ub1 also modulates the formation of double-strand breaks during meiosis and is a prerequisite for DNA-damage checkpoint activation. The complex localizes to heterochromatic sequences where it functions with the COMPASS complex to regulate mating-type switching.

Gene Ontology: histone H2B C-terminal K residue ubiquitin ligase activity (GO:0140850); epigenetic regulation of gene expression (GO:0040029); heterochromatin (GO:0000792); HULC complex (GO:0033503)

Components:
brl2 (E3 ubiquitin-protein ligase brl2, UniProt O74563)
rhp6 (Ubiquitin-conjugating enzyme E2 2, UniProt P23566)
brl1 (E3 ubiquitin-protein ligase brl1, UniProt Q1MTQ0)
shf1 (Small histone ubiquitination factor 1, UniProt Q9UUI2)

EC: 2.3.2.23, 2.3.2.27
Evidence: biological system reconstruction evidence based on inference from background scientific knowledge used in manual assertion (ECO:0005547)
References: PMID 17363370, PMID 35908934